MNXR153725: Galactarate dehydratase

Reaction: galactarate = 5-dehydro-4-deoxy-D-glucarate + H2O
Mass and charge balanced.
Compounds:
- galactarate (MNXM1107694; chebi:16537), C6H8O8, charge -2, SMILES O=C([O-])[C@@H](O)[C@H](O)[C@H](O)[C@@H](O)C(=O)[O-]
- 5-dehydro-4-deoxy-D-glucarate (MNXM854; chebi:42819), C6H6O7, charge -2, SMILES O=C([O-])C(=O)C[C@H](O)[C@@H](O)C(=O)[O-]
- H2O (WATER; mnx:WATER), H2O, charge 0, SMILES [H]O[H]
EC numbers: 4.2.1.42 (galactarate dehydratase)

The same reaction in each source database:
- BiGG GALCTD (Galactarate dehydratase): 5-Dehydro-4-deoxy-D-glucarate + H2O H2O = D-Galactarate
- BiGG GALCTD_1 (Galactarate dehydratase): H2O H2O + 5 Dehydro 4 deoxy D glucarate C6H6O7 = D Galactarate C6H8O8
- KEGG R05608 (galactarate hydro-lyase (5-dehydro-4-deoxy-D-glucarate-forming)): D-Galactarate <=> 5-Dehydro-4-deoxy-D-glucarate + H2O
- MetaCyc GALACTARDEHYDRA-RXN: galactarate => 5-dehydro-4-deoxy-D-glucarate + H2O
- Rhea 16005: galactarate = 5-dehydro-4-deoxy-D-glucarate + H2O
- SABIO-RK 5206: D-Galactarate = H2O + 5-Dehydro-4-deoxy-D-glucarate
- ModelSEED rxn03887 (galactarate hydro-lyase (5-dehydro-4-deoxy-D-glucarate-forming); D-galactarate hydro-lyase; D-galactarate hydro-lyase (5-dehydro-4-deoxy-D-glucarate-forming); R05608; galactarate dehydratase): D-Mucic acid = H2O + 5-Dehydro-4-deoxy-D-glucarate
- ModelSEED rxn32593 (D-galactarate hydro-lyase; D-galactarate hydro-lyase (5-dehydro-4-deoxy-D-glucarate-forming); galactarate dehydratase; galactarate hydro-lyase (5-dehydro-4-deoxy-D-glucarate-forming); rxn890_m): D-Mucic acid = H2O + 5-Dehydro-4-deoxy-D-glucarate
- ModelSEED rxn32598 (D-galactarate hydro-lyase; D-galactarate hydro-lyase (5-dehydro-4-deoxy-D-glucarate-forming); galactarate dehydratase; galactarate hydro-lyase (5-dehydro-4-deoxy-D-glucarate-forming); rxn890_v): D-Mucic acid = H2O + 5-Dehydro-4-deoxy-D-glucarate
- ModelSEED rxn32599 (D-galactarate hydro-lyase; D-galactarate hydro-lyase (5-dehydro-4-deoxy-D-glucarate-forming); galactarate dehydratase; galactarate hydro-lyase (5-dehydro-4-deoxy-D-glucarate-forming); rxn890_p): D-Mucic acid = H2O + 5-Dehydro-4-deoxy-D-glucarate
